Htr2c (MGI:MGI:96281)
Organism: Mus musculus
Type: Gene Ontology causal activity model

Annotated activities:
- Htr2c has G protein-coupled serotonin receptor activity [sequence orthology: PMID 7582481]
- Htr2c acts causally upstream of or within positive regulation of calcium-mediated signaling [direct assay: PMID 8626447]
- Htr2c acts causally upstream of or within positive regulation of fat cell differentiation [mutant phenotype: PMID 20719859]
- Htr2c has serotonin binding [sequence orthology: PMID 7582481]
Other statements:
- Htr2c (located in external side of plasma membrane) [sequence orthology: GO_REF:0000008]